Reaction catalysed:
- Cleavage of proteins with aromatic side chains in the P1 position

Swiss-Prot proteins (2 in 2 organisms):
- Homo sapiens (Human): KLK7 (P49862)
- Mus musculus (Mouse): Klk7 (Q91VE3)

This is EC 3.4.21.117, stratum corneum chymotryptic enzyme.
Other names: kallikrein 7; SCCE; serine protease 6
Class: Hydrolases (EC 3.-.-.-) > Acting on peptide bonds (peptidases) (EC 3.4.-.-) > Serine endopeptidases (EC 3.4.21.-)
Comments:
- This enzyme has wide substrate specificity, being able to degrade heat-denatured bovine casein and the alpha-chain of native human fibrinogen.
- It cleaves the B chain of bovine insulin at 6-Leu-|-Cya-7 (cysteic acid), 16-Tyr-|-Leu-17, 25-Phe-|-Tyr-26 and 26-Tyr-|-Thr-27.
- It is thought to play a role in the desquamation (skin-shedding) of the outer layer of skin, the stratum corneum, by degrading intercellular cohesive structures.
- Belongs to peptidase family S1A.
